Ambn (MGI:MGI:104655)
GO-CAM causal activity model. Organism: Mus musculus.

Annotated activities:
- Ambn has extracellular matrix structural constituent conferring compression resistance [author statement supported by traceable reference: PMID 9786327]
- Ambn acts causally upstream of or within extracellular matrix organization [author statement supported by traceable reference: PMID 9786327]
Other statements:
- Ambn (located in extracellular matrix) [author statement supported by traceable reference: PMID 9786327]